citrate lyase holo-[acyl-carrier protein] synthase
EC 2.7.7.61
Class: Transferases > Transferring phosphorus-containing groups > Nucleotidyltransferases
Systematic name: 2'-(5-triphosphoribosyl)-3'-dephospho-CoA:apo-[citrate (pro-3S)-lyase] 2'-(5-phosphoribosyl)-3'-dephospho-CoA-transferase
Also called: 2'-(5''-phosphoribosyl)-3'-dephospho-CoA transferase; 2'-(5''-triphosphoribosyl)-3'-dephospho-CoA:apo-citrate lyase; CitX; holo-ACP synthase (ambiguous); 2'-(5''-triphosphoribosyl)-3'-dephospho-CoA:apo-citrate lyase adenylyltransferase; 2'-(5''-triphosphoribosyl)-3'-dephospho-CoA:apo-citrate lyase 2'-(5''-triphosphoribosyl)-3'-dephospho-CoA transferase; 2'-(5''-triphosphoribosyl)-3'-dephospho-CoA:apo-citrate-lyase adenylyltransferase; holo-citrate lyase synthase (incorrect); 2'-(5-triphosphoribosyl)-3'-dephospho-CoA:apo-citrate-lyase 2'-(5-phosphoribosyl)-3'-dephospho-CoA-transferase

## Reaction
2'-(5-triphosphoribosyl)-3'-dephospho-CoA + apo-[citrate (pro-3S)-lyase] = diphosphate + holo-[citrate (pro-3S)-lyase]

## Reactions in KEGG
2'-(5-Triphosphoribosyl)-3'-dephospho-CoA + Apo-[acyl-carrier protein] <=> Acyl-carrier protein + Diphosphate (R10706)

## Substrates
2'-(5-triphosphoribosyl)-3'-dephospho-CoA; apo-[citrate (pro-3S)-lyase]

## Products
diphosphate; holo-[citrate (pro-3S)-lyase]

## Comment
The gamma-subunit of EC 4.1.3.6, citrate (pro-3S) lyase, serves as an acyl-carrier protein (ACP) and contains the cofactor 2'-(5-triphosphoribosyl)-3'-dephospho-CoA [1,3]. Synthesis and attachment of the cofactor requires the concerted action of this enzyme and EC 2.4.2.52, triphosphoribosyl-dephospho-CoA synthase [1]. In the enzyme from Escherichia coli, the cofactor is attached to serine-14 of the ACP via a phosphodiester bond.

## Orthologs
holo-ACP synthase / triphosphoribosyl-dephospho-CoA synthase (citXG, K13927)
holo-ACP synthase (citX, K05964): E. coli citX

## History
EC 2.7.7.61 created 2002, modified 2008, modified 2023

## References
Schneider K et al. Biosynthesis of the prosthetic group of citrate lyase. Biochemistry 39:9438-50 (2000) PMID:10924139
Schneider K et al. Identification of triphosphoribosyl-dephospho-CoA as precursor of the citrate lyase prosthetic group. FEBS Lett 483:165-8 (2000) PMID:11042274
Schneider K et al. Identification of a gene cluster in Klebsiella pneumoniae which includes citX, a gene required for biosynthesis of the citrate lyase prosthetic group. J Bacteriol 184:2439-46 (2002) PMID:11948157
